D-chiro-Inositol (cpd21131) in ModelSEED biochemistry

formula C6H12O6, charge 0, mass 180.0; SMILES O[C@H]1[C@H](O)[C@H](O)[C@@H](O)[C@H](O)[C@H]1O; InChIKey CDAISMWEOUEBRE-LKPKBOIGSA-N

Synonyms: (+)-chiro-inositol; (1R,2R,3S,4S,5S,6S)-cyclohexane-1,2,3,4,5,6-hexol; 1,2,4/3,5,6-Cyclohexane-1,2,3,4,5,6-hexol; 1,2,4/3,5,6-cyclohexanehexol; 1D-chiro-inositol; 1D-chiro-Inositol; D-(+)-chiro-inositol; D-inositol

KEGG C19891; MetaCyc CPD-8052; ChEBI 27372

Consumed in:
- NAD + D-chiro-Inositol <=> NADH + H+ + 1-Keto-D-chiro-inositol (rxn16798, EC 1.1.1.18, 1.1.1.369)
- UDP-galactose + D-chiro-Inositol <=> UDP + H+ + 2-O-alpha-D-galactopyranosyl-D-chiro-inositol (rxn24921, EC 2.4.1.-)
- UDP-galactose + D-chiro-Inositol <=> UDP + H+ + O-alpha-D-galactopyranosyl-(1->3)-1D-chiro-inositol (rxn24924, EC 2.4.1.-)
- D-chiro-Inositol + UDP-D-galactopyranose <=> UDP + H+ + O-alpha-D-galactopyranosyl-(1->3)-1D-chiro-inositol (rxn41909)
- D-chiro-Inositol + UDP-D-galactopyranose <=> UDP + H+ + 2-O-alpha-D-galactopyranosyl-D-chiro-inositol (rxn42867)